Reaction: H(+) (MNXM1) [side 1] + ADP (MNXM40333) [side 1] + Pitavastatin-M3 (MNXM744869) [side 2] + phosphate (MNXM9) [side 1] = ATP (MNXM3) [side 1] + Pitavastatin-M3 (MNXM744869) [side 1] + H2O (WATER) [side 1]
Mass and charge balanced. Transport between compartments.
Compounds:
- H(+) (MNXM1; mnx:PROTON), H, charge 1, SMILES [H+]
- ADP (MNXM40333; chebi:456216), C10H12N5O10P2, charge -3, SMILES NC1=NC=NC2=C1N=CN2[C@@H]1O[C@H](COP(=O)([O-])OP(=O)([O-])[O-])[C@@H](O)[C@H]1O
- Pitavastatin-M3 (MNXM744869; biggM:ptvstm3), C50H42CaF2N2O8, charge 0, SMILES O=C([O-])CC(O)CC(=O)/C=C/C1=C(C2CC2)N=C2C=CC=CC2=C1C1=CC=C(F)C=C1.O=C([O-])CC(O)CC(=O)/C=C/C1=C(C2CC2)N=C2C=CC=CC2=C1C1=CC=C(F)C=C1.[Ca+2]
- phosphate (MNXM9; chebi:43474), HO4P, charge -2, SMILES [H]OP(=O)([O-])[O-]
- ATP (MNXM3; chebi:30616), C10H12N5O13P3, charge -4, SMILES NC1=NC=NC2=C1N=CN2[C@@H]1O[C@H](COP(=O)([O-])OP(=O)([O-])OP(=O)([O-])[O-])[C@@H](O)[C@H]1O
- H2O (WATER; mnx:WATER), H2O, charge 0, SMILES [H]O[H]

The same reaction in each source database:
- BiGG: ADP C10H12N5O10P2 [cytosol] + H+ [cytosol] + Phosphate [cytosol] + Pitavastatin-M3 [extracellular] = ATP C10H12N5O13P3 [cytosol] + H2O H2O [cytosol] + Pitavastatin-M3 [cytosol]

Names: Efflux of pitavastatin-M3 into bile

Source identifiers: BiGG PTVSTM3eb
MetaNetX MNXR162410
